MNXR198982: 2,3-dihydroxybenzoate--[aryl-carrier protein] ligase

Reaction: Aryl-carrier protein (MNXM1133732) + 2,3-dihydroxybenzoyl-5'-AMP (MNXM1978) = 2,3-Dihydroxybenzoyl-[aryl-carrier protein] (MNXM1562496) + AMP (MNXM728294)
Not balanced or not checked.
EC numbers: 6.2.1.71 (2,3-dihydroxybenzoate--[aryl-carrier protein] ligase)

The same reaction in each source database:
- KEGG R12776: (2,3-Dihydroxybenzoyl)adenylate + Aryl-carrier protein <=> AMP + 2,3-Dihydroxybenzoyl-[aryl-carrier protein]
